L-threonine catabolic process to glycine (Dmel)
GO-CAM causal activity model. Organism: Drosophila melanogaster.

Activities:
1. L-threonine 3-dehydrogenase activity, enabled by Tdh [GO_REF:0000024]
   L-threonine zwitterion (located in mitochondrion) => L-2-amino-3-oxobutanoic acid zwitterion [GO_REF:0000024]
   occurs in: mitochondrion [GO_REF:0000024]
   part of: L-threonine catabolic process [PMID 36810287]

2. glycine C-acetyltransferase activity, enabled by Gcat [GO_REF:0000024]
   L-2-amino-3-oxobutanoic acid zwitterion + acetyl-CoA(4-) => glycine zwitterion (located in mitochondrion) + coenzyme A(4-) [GO_REF:0000024]
   occurs in: mitochondrion [GO_REF:0000024]
   part of: L-threonine catabolic process [GO_REF:0000024]

Gene products: Gcat, Tdh